Regulon: caiF regulon
Species: Escherichia coli K-12 MG1655
Database: CoryneRegNet 7
Regulator gene: b0034, DNA-binding transcriptional activator CaiF

Activated targets (10):
Operon starting at b0041
  - fixA (b0041), putative electron transfer flavoprotein FixA: site TAAAACAATATTGAAA and CTCACCAATATTGAAA and ATCACCAATATTGAAA and CTTAACAATATTGAAA, experimental (RegulonDB)
  - fixB (b0042), putative electron transfer flavoprotein FixB: experimental (RegulonDB)
  - fixC (b0043), putative oxidoreductase FixC: experimental (RegulonDB)
  - fixX (b0044), putative ferredoxin FixX: experimental (RegulonDB)
Operon starting at b0040
  - caiA (b0039), crotonobetainyl-CoA reductase: experimental (RegulonDB)
  - caiE (b0035), putative transferase CaiE: experimental (RegulonDB)
  - caiT (b0040), L-carnitine:gamma-butyrobetaine antiporter: site TTTCAATATTGGTGAT and TTTCAATATTGTTTTA and TTTCAATATTGGTGAG and TTTCAATATTGTTAAG, experimental (RegulonDB)
  - caiB (b0038), gamma-butyrobetainyl-CoA:carnitine CoA transferase: experimental (RegulonDB)
  - caiC (b0037), carnitine--CoA ligase: experimental (RegulonDB)
  - caiD (b0036), crotonobetainyl-CoA hydratase: experimental (RegulonDB)
